GPR35-mediated signaling via G-alpha-i (inhibitory), inhibiting adenylate cyclase promotes cardioprotection during ischemia following activation by kynurenic acid (Human).
Organism: Homo sapiens
Type: Gene Ontology causal activity model
Gene products: ADCY10, ATP5IF1, GNAI1, GPR35

Activities in causal order:
1. G protein-coupled receptor activity, enabled by GPR35 [direct assay: PMID 35926043]
   input: GNAI1 [PMID 35926043]
   occurs in: plasma membrane [PMID 35926043]
   part of: negative regulation of cardiac muscle cell apoptotic process (part of response to ischemia (part of adenylate cyclase-inhibiting G protein-coupled receptor signaling pathway)) [PMID 35926043]
   small-molecule activator (+): kynurenate
   directly positively regulates (+) step 2 (GNAI1 G protein activity) [direct assay: PMID 17635935]
2. G protein activity, enabled by GNAI1 [direct assay: PMID 33762731]
   occurs in: cytoplasmic side of plasma membrane [PMID 17635935]
   part of: adenylate cyclase-inhibiting G protein-coupled receptor signaling pathway [PMID 34239069]
   indirectly negatively regulates (-) step 3 (ADCY10 adenylate cyclase activity) [sequence similarity: GO_REF:0000024]
3. adenylate cyclase activity, enabled by ADCY10 [direct assay: PMID 12609998, PMID 15659711]
   occurs in: mitochondrion [PMID 12110673]
   output: 3',5'-cyclic AMP [PMID 12609998]
   part of: adenylate cyclase-inhibiting G protein-coupled receptor signaling pathway [GO_REF:0000024]
4. ATPase inhibitor activity, enabled by ATP5IF1 [direct assay: PMID 12110673, PMID 15528193]
   occurs in: mitochondrion [PMID 12110673]
   part of: negative regulation of cardiac muscle cell apoptotic process (part of response to ischemia) [PMID 35926043]
   small-molecule inhibitor (-): 3',5'-cyclic AMP
   directly negatively regulates (-) step 5 (proton-transporting ATP synthase complex proton-transporting ATP synthase activity, rotational mechanism) [direct assay: PMID 12110673, PMID 15528193]
5. proton-transporting ATP synthase activity, rotational mechanism, enabled by proton-transporting ATP synthase complex [direct assay: PMID 25938092]
   occurs in: mitochondrial inner membrane [PMID 25938092]
   part of: proton motive force-driven ATP synthesis [PMID 25938092]